SynGO synapse annotation of Apc
GO-CAM causal activity model. Organism: Mus musculus.
Rationale: "Immunocytochemistry using cultured hippocampal neurons of Kif3b+/+ mice showed that KIF3B puncta were colocalized with APC and NR2A in dendritic shafts (Fig 1D) and in PSD95-positive spines (Fig 1E)." "Here, using mouse brain lysates, we found that NR2A was specifically immunoprecipitated by an anti-KIF3B antibody (Fig 1A), and KIF3A, KIF3B, and KAP3A were specifically immunoprecipitated by an anti-NR2A antibody (Fig 1B). These data suggested that KIF3A/KIF3B/KAP3 complex dominantly interacted with NR2A, rather than NR2B, proposing that KIF3B transports NR2A. We also found that KIF3B, KIF3A, KAP3A, NR2A, and PSD95 were all immunoprecipitated by an anti-APC antibody (Fig 1C), which suggested an interaction of these proteins with APC as a complex.". Experimental description: Results: "Immunoblotting of crude extracts of the Kif3b+/- mouse brains ..." anti-APC polyclonal antibody (1:300, sc-896, Santa Cruz Biotechnology, RRID:AB_2057493)

Annotated activities:
1. activity of Apc [cell-based assay, confocal microscopy, direct assay, immunodetection assay: PMID 31746486]
   occurs in: postsynapse (part of glutamatergic synapse (part of hippocampal formation)) [PMID 31746486]

Gene products: Apc